Relations of Homo sapiens RAPGEF5 in Comparative Toxicogenomics Database, through Pathway Commons
This database curates links between chemicals and genes. Its gene-to-gene pairs are inferred by rule, often only because both genes are linked to the same chemical, so the cited papers may not show a direct effect.

RAPGEF5 is affected by 17beta-estradiol [PMID 31614463]; 2,3,7,8-tetrachlorodibenzodioxine [PMID 20106945, 21632981, 34747641]; 4,4'-sulfonyldiphenol [PMID 31601247]; Aflatoxin B2 alpha [PMID 30157460]; Arsenic Trioxide [PMID 26705709]; BKM120 [PMID 36139627]; CGP 52608 [PMID 28238834]; Copper [PMID 20971185]; N(alpha)-methyl-L-tryptophan [PMID 31054353]; aflatoxin B1 [PMID 27153756, 30157460]; aristolochic acid A [PMID 33212167]; benzo[a]pyrene [PMID 20106945, 21632981, 27901495, 30157460]; benzo[e]pyrene [PMID 30157460]; bisphenol A [PMID 31601247]; butanal [PMID 26079696]; carbamazepine [PMID 25979313]; copper(II) sulfate [PMID 19549813]; cyclosporin A [PMID 20106945, 25562108, 27989131]; doxorubicin [PMID 30031762]; fulvestrant [PMID 31601247]; leflunomide [PMID 28988120]; malathion [PMID 37047231]; methapyrilene [PMID 30157460]; methylarsonous acid [PMID 18448484]; paclitaxel [PMID 15907983].
RAPGEF5 is affected by paracetamol [PMID 26690555, 33387578]; permethrin [PMID 37047231]; sodium arsenite [PMID 18448484, 28589171]; sotorasib [PMID 36139627]; thimerosal [PMID 27188386]; trametinib [PMID 36139627]; trichostatin A [PMID 26705709]; triclosan [PMID 30510588]; valproic acid [PMID 23179753, 25192806, 25979313, 28001369]; vorinostat [PMID 27188386].
RAPGEF5 is in a complex with RORA.